A compound

Properties
Formula: C20H32O6
Exact mass: 368.2199
Mol weight: 368.46

Classification
Lipids > PK  Polyketides > PK04 Macrolides and lactone polyketides

The compound described above: Platenolide I
KEGG compound C12202
Also called: Platenolide A

Cross-references
CAS: 52212-94-9
PubChem: 14348
ChEBI: 32022
KNApSAcK: C00018062
NIKKAJI: J9.777B
